CD6 (Homo sapiens): relations recorded in Comparative Toxicogenomics Database

CD6 is affected by Aflatoxin B2 alpha [PMID 30157460]; Arsenic [PMID 27838757]; S-(1,2-dichlorovinyl)-L-cysteine [PMID 35811015]; acetylsalicylic acid [PMID 15928584]; benzo[a]pyrene [PMID 27901495, 30157460]; benzo[e]pyrene [PMID 30157460]; bisphenol A [PMID 31601247]; butanal [PMID 26079696]; fulvestrant [PMID 31601247]; lipopolysaccharide [PMID 35811015]; methapyrilene [PMID 30157460]; nickel atom [PMID 24768652, 25583101]; sodium arsenite [PMID 34032870]; tamoxifen [PMID 15590111]; valproic acid [PMID 29154799].